Curated chemical-gene interactions, Comparative Toxicogenomics Database
Organism: organism not stated

The compound results in decreased activity of protein:
- CTSL (PMID 21484410)

Compound: CLIK 148 (MeSH C402823)
